Automatic matches of the figure's words to Homo sapiens gene names (unchecked): IGF1, KDR, NFKB1, FOS, MPI, MBP, MAX, CDC42, CASP3, TNF, TRADD, FAS, NLK, TH, IL6, USP25, MMP1, CD4, TRAF6, IFNG, CXCL8

Caption: Distribution of hub targets within key signaling pathways.(A) Distribution of overlapping hub genes in the MAPK signaling pathway. (B) Distribution of overlapping hub genes in the IL-17 signaling pathway. Red dashed ellipses and arrows highlight the top seven core targets involved in each pathway
Paper: Shared and unique therapeutic targets of KarXT and clozapine for schizophrenia treatment revealed by network pharmacology and molecular docking analyses: Implications for differential clinical responses. Chuanjun Zhuo, et al. Neurotherapeutics. 2025 Oct;22(6). PMC12664458, F6
Pathway figure: Distribution of hub targets within key signaling pathways
